EC 2.3.1.286, protein acetyllysine N-acetyltransferase (SABIO-RK enzyme)
Other names: protein lysine deacetylase; NAD+-dependent protein deacetylase
Class: Transferases > Acyltransferases > Acyltransferases

Reactions measured:
- NAD+ + H2O + acetylated Acetyl-CoA synthetase <-> Nicotinamide + Acetyl-CoA synthetase + O-Acetyl-ADP-ribose
- NAD+ + Methanol + acetylated Histone H3-peptide <-> Nicotinamide + acetylated Histone H3-peptide + beta-1-O-Methyl-adenosine diphosphoribose
- NAD+ + H2O + acetylated Histone H3-peptide <-> Nicotinamide + deacetylated Histone H3-peptide + O-Acetyl-ADP-ribose
- NAD+ + Nicotinamide + acetylated Histone H3-peptide <-> NAD+ + Nicotinamide + acetylated Histone H3-peptide
- NAD+ + H2O + acetylated Histone H3-peptide <-> Nicotinamide + ADPribose + acetylated Histone H3-peptide
- NAD+ + Methanol <-> Nicotinamide + alpha-1-O-Methyl-adenosine diphosphoribose
- NAD+ + Thionicotinamide + acetylated Histone H3-peptide <-> Nicotinamide + thio-NAD+ + acetylated Histone H3-peptide
- NAD+ + H2O + acetylated Histone H4-peptide <-> Nicotinamide + deacetylated Histone H4-peptide + O-Acetyl-ADP-ribose
- NAD+ + H2O + acetylated Histone H4-peptide <-> Nicotinamide + ADPribose + acetylated Histone H4-peptide
- NAD+ + H2O + acetylated p300-peptide <-> Nicotinamide + deacetylated p300-peptide + O-Acetyl-ADP-ribose
- NAD+ + Nicotinamide + acetylated p300-peptide <-> NAD+ + Nicotinamide + acetylated p300-peptide
- NAD+ + H2O + acetylated p300-peptide <-> Nicotinamide + ADPribose + acetylated p300-peptide
- NAD+ + H2O <-> Nicotinamide + ADPribose
- NAD+ + H2O + N6-Acetyl-L-lysyl peptide <-> Nicotinamide + O-Acetyl-ADP-ribose + L-lysyl peptide
- H2O + 2'-deoxy-2'-fluoro-NAD+ + Acetyl-protein <-> Nicotinamide + Protein + 1'-O-Acetyl-2'-deoxy-fluoro-ADPribose
- NAD+ + H2O + Acetyl-protein <-> Nicotinamide + Protein + O-Acetyl-ADP-ribose